# histone deacetylase 8
Class: enzyme
Family: Histone deacetylases (HDACs)
Genes: human HDAC8; mouse Hdac8; rat Hdac8

Ligands:
Approved drug: belinostat (inhibitor, inhibition, non-selective; pKi 7.6; human; PMID 20139990)
Approved drug: belinostat (inhibitor, inhibition, non-selective; pEC50 6.7; human; PMID 17868033)
Approved drug: givinostat (inhibitor, inhibition, non-selective; pKi 7.4; human; PMID 20139990)
Approved drug: panobinostat (inhibitor, inhibition; pEC50 6.6; human; PMID 17868033)
Approved drug: romidepsin (inhibitor, inhibition; pKi 9.8; human; PMID 20139990)
Approved drug: vorinostat (inhibitor, inhibition; pKi 6.3-6.7; human; PMID 20451378, 20139990)
BML-281 (inhibitor, inhibition; pIC50 5.1; human; PMID 18642892)
CUDC-101 (inhibitor, inhibition, non-selective; pIC50 7.1; human; PMID 20143778)
J27644 (inhibitor, inhibition; pIC50 6.8; human; PMID 37463500)
KA1010 (inhibitor, inhibition; pIC50 6.4; human; PMID 27222932)
SS-208 (inhibitor, inhibition; pIC50 5.9; human; PMID 31414801)
SZUH280 (inhibitor, inhibition; pKi 8.0; human; PMID 18256683)
apicidin (inhibitor, inhibition; pKi 7.3; human; PMID 20139990)
apicidin (inhibitor, inhibition; pEC50 6.2; human; PMID 17868033)
butyric acid (inhibitor, inhibition; pIC50 4.8; human; PMID 21874153)
citarinostat (inhibitor, inhibition; pIC50 6.9; human; PMID 27926524)
compound 11 [PMID: 41150938] (inhibitor, inhibition; pIC50 5.4; human; PMID 41150938)
compound 25ap [PMID: 37796543] (inhibitor, inhibition; pIC50 9.8; human; PMID 37796543)
dacinostat (inhibitor, inhibition, non-selective; pKi 6.5; human; PMID 20139990)
droxinostat (inhibitor, inhibition, selective; pIC50 5.8; human; PMID 20053768)
marbostat-100 (inhibitor, inhibition; pKi 6.8; human; PMID 29589441)
quisinostat (inhibitor, inhibition; pIC50 8.4; human; PMID 19861438)
resminostat (inhibitor, inhibition; pIC50 6.1; human; PMID 20201941)
ricolinostat (inhibitor, inhibition; pIC50 7.0; human; PMID 22262760)
scriptaid (inhibitor, inhibition; pKi 7.0; human; PMID 20139990)
suprastat (inhibitor, inhibition; pIC50 6.3; human; PMID 32815366)
trichostatin A (inhibitor, inhibition; pKi 8.4; human; PMID 20139990)
tubastatin A (inhibitor, inhibition; pIC50 6.1; human)